Ortholog: amino acid permease
KEGG ortholog K24917
Symbol: AAP

Functional classification
KEGG Orthology (KO) > Brite Hierarchies > Protein families: signaling and cellular processes > Transporters
Transporters > Other transporters > Electrochemical potential-driven transporters

Genes in model organisms
Arabidopsis thaliana (thale cress): AAP8, AAP5, AAP1, AAP3, AAP2, AAP7, AAP6, AAP4
Oryza sativa japonica (Japanese rice): 4324999, 4325092, 4325094, 4327987, 4336122, 4337277, 4338844, 4341285, 4341287, 4342343, 4349989, 4351675, 4351676, 4351717

Cross-references
GO: 0015171
TC: 2.A.18.2.1 2.A.18.2.3 2.A.18.2.4 2.A.18.2.5 2.A.18.2.7 2.A.18.2.10

References
Elashry A et al. The AAP gene family for amino acid permeases contributes to development of the cyst nematode Heterodera schachtii in roots of Arabidopsis. Plant Physiol Biochem 70:379-86 (2013) PMID:23831821
